Selenium (part 1 of 3)
Rattus norvegicus, Comparative Toxicogenomics Database, MeSH D012643

Selenium results in increased expression of mRNA:
- Gpx1, Gpx4, Txn1, Txnrd1, Txnrd2 (PMID 15792362)
- Dio1, Ldlr (PMID 16271152)
- Fasn, Srebf1 (PMID 19022953)
- Fos, Jun (PMID 12475444)
- Nrf1, Tfam (PMID 17936198)
- Slc5a5 (PMID 38013145)

Selenium deficiency results in increased expression of mRNA:
- Alox15, Crabp2, Cyp4b1, Nqo1, Timp1, UGT1A7, Ugt2b1 (PMID 11444866)
- Slc6a3, Th (PMID 11113527)
- Gsta5 (PMID 9331086)
- Hmox1 (PMID 12751798)
- Tgfb1 (PMID 11260395)
- Txnrd1 (PMID 12667700)

Selenium deficiency results in decreased expression of mRNA:
- Prdx2, Txnrd1, Txnrd2 (PMID 15792362)
- Camp, Prkaa2 (PMID 38796086)
- Cat, Sod1 (PMID 11260395)
- Aox1 (PMID 19182374)
- Gpx1 (PMID 10949970)
- Gpx4 (PMID 12031252)
- Ldlr (PMID 16317514)
- Selenop (PMID 19234057)
- Selenow (PMID 15670848)

Selenium affects the expression of protein:
- Aldh1l1, Glrx2, Glud1, Ptgr1, Selenop (PMID 19351701)
- Gsta3 (PMID 4004801)
- Gstp1 (PMID 7532609)
- Il2 (PMID 19035182)

Selenium affects the expression of mRNA:
- Gpx1, Gpx3, Selenok, Selenow, Selenoh, Sephs2 (PMID 19106321)
- Glrx, Txn1 (PMID 19351701)

Selenium affects the activity of protein:
- Gpx1, Gpx3, Gpx4 (PMID 19106321)
- Dnmt1, Gnmt (PMID 16632891)
- Glrx2, Txnrd1 (PMID 19351701)

Selenium results in increased expression of protein:
- Fos, Jun (PMID 12475444)
- Bdnf (PMID 30695686)
- Gpx1 (PMID 29324385)
- Ptpn1 (PMID 19022953)
- Sord (PMID 1588439)

Selenium results in increased activity of protein:
- Gpx3, Gpx4, Txnrd1 (PMID 19022953)
- Dio1, Ldlr (PMID 16271152)
- Gpx1 (PMID 10949970)

Selenium deficiency results in decreased activity of protein:
- Gpx1, Gpx4 (PMID 12031252)
- Ldlr (PMID 16317514)

Selenium deficiency results in increased activity of protein:
- Slc6a3, Th (PMID 11113527)

Selenium deficiency results in increased expression of protein:
- Gsta5 (PMID 9331086)
- Vim (PMID 17109141)

Selenium results in increased phosphorylation of protein:
- Akt1 (PMID 29324385)

Selenium results in decreased expression of protein:
- Apob (PMID 16271152)

Selenium deficiency affects the expression of mRNA:
- Dio1 (PMID 16874406)

Selenium deficiency results in decreased expression of protein:
- Gpx1 (PMID 15203381)

Selenium deficiency results in increased expression of:
- Gstt1 (PMID 9331086)

Selenium results in decreased expression of mRNA:
- Mylk3 (PMID 39059692)

Selenium results in decreased glutathionylation of protein:
- Ptpn1 (PMID 19022953)

Selenium deficiency affects the expression of protein:
- Selenow (PMID 11330475)

Selenium deficiency results in increased degradation of mRNA:
- Selenow (PMID 12405536)

Interactions in context:
- [Selenium deficiency co-treated with Vitamin E deficiency] results in decreased expression of ABCC2 mRNA (PMID 11444866)
- [Aluminum co-treated with Lead co-treated with Mercury co-treated with Manganese co-treated with Selenium co-treated with Zinc] results in increased activity of ACHE protein (PMID 37415728)
- [Aluminum co-treated with Lead co-treated with Mercury co-treated with Manganese co-treated with Selenium] results in increased activity of ACHE protein (PMID 37415728)
- [Zinc co-treated with Selenium co-treated with Acetylcysteine] inhibits the reaction [dimethyl mercury results in decreased activity of ACHE protein] (PMID 20688495)
- [2-hydroxy-4-methylselenobutanoic acid results in increased abundance of Selenium] inhibits the reaction [Aflatoxin B1 results in increased expression of ACSL4 protein] (PMID 34116104)
- [2-hydroxy-4-methylselenobutanoic acid results in increased abundance of Selenium] which results in decreased expression of ACSL4 protein (PMID 34116104)
- Selenium inhibits the reaction [arsenite results in decreased expression of and results in decreased phosphorylation of AKT1 protein] (PMID 29324385)
- Selenium inhibits the reaction [Potassium Iodide results in increased phosphorylation of AKT1 protein] (PMID 38013145)
- Selenium inhibits the reaction [Arsenic results in decreased activity of ALAD protein] (PMID 20587388)
- Acetylcysteine promotes the reaction [Selenium inhibits the reaction [Mercuric Chloride results in decreased expression of ALB protein]] (PMID 24485406)
- [Selenium co-treated with Zinc] inhibits the reaction [[Lead co-treated with Cadmium co-treated with Mercury co-treated with Arsenic] results in decreased expression of ALB protein] (PMID 37676925)
- Selenium inhibits the reaction [[Lead co-treated with Cadmium co-treated with Mercury co-treated with Arsenic] results in decreased expression of ALB protein] (PMID 37676925)
- Selenium inhibits the reaction [Mercuric Chloride results in decreased expression of ALB protein] (PMID 24485406)
- Selenium promotes the reaction [Acetylcysteine inhibits the reaction [Mercuric Chloride results in decreased expression of ALB protein]] (PMID 24485406)
- [Vitamin E co-treated with Selenium] results in decreased expression of ALOX5 mRNA (PMID 22223226)
- [Vitamin E co-treated with Selenium] results in decreased expression of ALOX5 protein (PMID 22223226)
- Selenium deficiency results in decreased expression of and results in decreased activity of AOX1 protein (PMID 19182374)
- Selenium inhibits the reaction [Cholesterol results in increased expression of APOB protein] (PMID 16581047)
- Selenium inhibits the reaction [arsenite results in increased expression of BAX protein] (PMID 29324385)
- Selenium inhibits the reaction [nickel sulfate results in decreased expression of BCL2 protein] (PMID 34612572)
- [Selenium deficiency co-treated with Vitamin E deficiency] results in decreased expression of BCL2L1 mRNA (PMID 11444866)
- Selenium inhibits the reaction [[Dietary Fats co-treated with Cholesterol] results in decreased expression of BDNF protein] (PMID 30695686)
- Selenium deficiency inhibits the reaction [T-2 Toxin results in increased expression of BECN1 mRNA] (PMID 30629952)
- Selenium inhibits the reaction [Acrylamide results in increased expression of BECN1 protein] (PMID 37987225)
- [Selenium deficiency co-treated with Vitamin E deficiency] results in decreased expression of BIRC2 mRNA (PMID 11444866)
- [Selenium deficiency co-treated with Vitamin E deficiency] results in decreased expression of CA3 mRNA (PMID 11444866)
- [Selenium deficiency co-treated with T-2 Toxin] results in decreased expression of CAMP mRNA (PMID 38796086)
- Selenium inhibits the reaction [nickel sulfate results in increased expression of CASP12 protein] (PMID 34612572)
- [Selenium co-treated with Zinc] inhibits the reaction [[Lead co-treated with Cadmium co-treated with Mercury co-treated with Arsenic] results in increased expression of CASP3 protein] (PMID 37676925)
- Selenium deficiency promotes the reaction [T-2 Toxin results in increased expression of CASP3 protein modified form] (PMID 30629952)
- Selenium inhibits the reaction [arsenite results in increased expression of CASP3 protein] (PMID 29324385)
- Selenium inhibits the reaction [[Lead co-treated with Cadmium co-treated with Mercury co-treated with Arsenic] results in increased expression of CASP3 protein] (PMID 37676925)
- Selenium inhibits the reaction [nickel sulfate results in increased expression of CASP3 protein] (PMID 34612572)
- Selenium inhibits the reaction [nickel sulfate results in increased expression of CASP3 protein modified form] (PMID 34612572)
- [Vitamin E co-treated with Selenium] inhibits the reaction [Malathion results in increased expression of CASP3 mRNA] (PMID 21628957)
- [Selenium co-treated with retinol acetate co-treated with Ascorbic Acid co-treated with alpha-Tocopherol] inhibits the reaction [Cadmium results in increased expression of CASP9 mRNA] (PMID 33372294)
- Selenium inhibits the reaction [arsenite results in increased expression of CASP9 mRNA] (PMID 29324385)
- Selenium inhibits the reaction [nickel sulfate results in increased expression of CASP9 protein] (PMID 34612572)
- [Vitamin E co-treated with Selenium] inhibits the reaction [Malathion results in increased expression of CASP9 mRNA] (PMID 21628957)
- [Aluminum co-treated with Lead co-treated with Mercury co-treated with Manganese co-treated with Selenium] results in decreased activity of CAT protein (PMID 37415728)
- Selenium affects the reaction [Clofibrate results in increased activity of CAT protein] (PMID 8250967)
- Selenium affects the reaction [Mercury results in decreased activity of CAT protein] (PMID 20143455)
- [Selenium co-treated with Vitamin E] inhibits the reaction [Malathion results in decreased activity of CAT protein] (PMID 21628957)
- [Selenium co-treated with Zinc] inhibits the reaction [[Lead co-treated with Cadmium co-treated with Mercury co-treated with Arsenic] results in decreased expression of CAT protein] (PMID 37676925)
- Selenium inhibits the reaction [Acrylamide results in decreased activity of CAT protein] (PMID 37987225)
- Selenium inhibits the reaction [chromium hexavalent ion results in decreased activity of CAT protein] (PMID 19913299)
- Selenium inhibits the reaction [chromium hexavalent ion results in increased activity of CAT protein] (PMID 20494564)
- Selenium inhibits the reaction [Chromium results in increased activity of CAT protein] (PMID 20580087)
- Selenium inhibits the reaction [cyfluthrin results in decreased activity of CAT protein] (PMID 23595963)
- Selenium inhibits the reaction [Enrofloxacin results in decreased activity of CAT protein] (PMID 27083143)
- Selenium inhibits the reaction [[Lead co-treated with Cadmium co-treated with Mercury co-treated with Arsenic] results in decreased expression of CAT protein] (PMID 37676925)
- Selenium inhibits the reaction [Mercuric Chloride results in decreased activity of CAT protein] (PMID 24485406)
- Selenium inhibits the reaction [nickel sulfate results in increased activity of CAT protein] (PMID 34612572)
- Selenium inhibits the reaction [Potassium Dichromate results in decreased activity of CAT protein] (PMID 19913299)
- Selenium inhibits the reaction [Potassium Dichromate results in increased activity of CAT protein] (PMID 20494564)
- Selenium promotes the reaction [Acetylcysteine inhibits the reaction [Mercuric Chloride results in decreased activity of CAT protein]] (PMID 24485406)
- [Sodium Selenite results in increased abundance of Selenium] inhibits the reaction [barium chloride results in decreased activity of CAT protein] (PMID 27941167)
- [Sodium Selenite results in increased abundance of Selenium] inhibits the reaction [bisphenol A results in decreased activity of CAT protein] (PMID 30526071)
- [[Sodium Selenite results in increased abundance of Selenium] which co-treated with Ascorbic Acid] inhibits the reaction [barium chloride results in decreased activity of CAT protein] (PMID 27941167)
- [Zinc co-treated with Selenium] inhibits the reaction [Streptozocin results in decreased expression of CAT protein] (PMID 32233808)
- [Selenium deficiency co-treated with Vitamin E deficiency] results in decreased expression of CCND1 mRNA (PMID 11444866)
- Selenium inhibits the reaction [[Dietary Fats co-treated with Cholesterol] results in decreased expression of CREB1 protein] (PMID 30695686)
- Selenium inhibits the reaction [nickel sulfate results in increased expression of CYCS protein] (PMID 34612572)
- Selenium inhibits the reaction [Acrylamide results in decreased expression of CYP17A1 mRNA] (PMID 37987225)
- Selenium promotes the reaction [Plant Extracts results in increased activity of CYP1A1 protein] (PMID 19650632)
- [Acetylcysteine co-treated with Zinc co-treated with Selenium] inhibits the reaction [dimethyl mercury results in decreased expression of CYP1A2 protein] (PMID 21424224)
- [Acetylcysteine co-treated with Zinc co-treated with Selenium] inhibits the reaction [dimethyl mercury results in decreased expression of CYP2E1 protein] (PMID 21424224)
- [Magnesium co-treated with Selenium co-treated with Dietary Fats] results in increased expression of CYP7A1 mRNA (PMID 30031400)
- [Selenium deficiency co-treated with Vitamin E deficiency] results in decreased expression of DAD1 mRNA (PMID 11444866)
- Selenium inhibits the reaction [EGF protein results in increased abundance of 8-hydroxyguanosine] (PMID 11158190)
- Selenium inhibits the reaction [EGF protein results in increased abundance of Peroxides] (PMID 11158190)
- [Selenium deficiency co-treated with Vitamin E deficiency] results in increased expression of EGR1 mRNA (PMID 11444866)
- [Sodium Selenite results in increased abundance of Selenium] inhibits the reaction [bisphenol A results in increased expression of ESR1 mRNA] (PMID 30526071)
- [Selenium deficiency co-treated with Vitamin E deficiency] results in increased expression of FGG mRNA (PMID 11444866)
- [Selenium co-treated with Iodine] results in increased expression of FOS mRNA (PMID 12666833)
- [Selenium co-treated with Iodine] results in increased expression of FOS protein (PMID 12666833)
- Selenium inhibits the reaction [arsenite results in decreased phosphorylation of FOXO1 protein] (PMID 29324385)
- Selenium inhibits the reaction [Acrylamide results in decreased expression of FSHB protein] (PMID 37987225)
- Selenium inhibits the reaction [Cadmium Chloride results in decreased expression of FSHB protein] (PMID 20957662)
- [Selenium deficiency co-treated with Vitamin E deficiency] results in decreased expression of GCLC mRNA (PMID 11444866)
- Acetylcysteine promotes the reaction [Selenium inhibits the reaction [Mercuric Chloride results in increased expression of GGT1 protein]] (PMID 24485406)
- Selenium inhibits the reaction [Mercuric Chloride results in increased expression of GGT1 protein] (PMID 24485406)
- Selenium promotes the reaction [Acetylcysteine inhibits the reaction [Mercuric Chloride results in increased expression of GGT1 protein]] (PMID 24485406)
- [[gluconic acid results in increased abundance of Magnesium] co-treated with [Sodium Selenite results in increased abundance of Selenium]] inhibits the reaction [Dietary Fats results in increased expression of GPT protein] (PMID 30031400)
- [Selenium co-treated with Zinc] inhibits the reaction [[Lead co-treated with Cadmium co-treated with Mercury co-treated with Arsenic] results in increased expression of GPT protein] (PMID 37676925)
- Selenium inhibits the reaction [[Lead co-treated with Cadmium co-treated with Mercury co-treated with Arsenic] results in increased expression of GPT protein] (PMID 37676925)
- Selenium inhibits the reaction [Mercuric Chloride results in increased activity of GPT protein] (PMID 24485406)
- Selenium promotes the reaction [Acetylcysteine inhibits the reaction [Mercuric Chloride results in increased activity of GPT protein]] (PMID 24485406)
- [Zinc co-treated with Selenium co-treated with Acetylcysteine] inhibits the reaction [dimethyl mercury results in increased activity of GPT protein] (PMID 20688495)
- [Zinc co-treated with Selenium] inhibits the reaction [Streptozocin results in increased expression of GPT protein] (PMID 32233808)
- [Selenium deficiency co-treated with Vitamin E deficiency] results in decreased expression of GPX1 mRNA (PMID 11444866)
- Selenium inhibits the reaction [2-iodohexadecanal results in decreased expression of GPX1 mRNA] (PMID 38013145)
- Selenium inhibits the reaction [arsenite results in decreased expression of GPX1 protein] (PMID 29324385)
- Selenium inhibits the reaction [Cisplatin results in decreased expression of GPX1 mRNA] (PMID 16837816)
- Selenium inhibits the reaction [Potassium Iodide results in decreased expression of GPX1 mRNA] (PMID 38013145)
- Selenium results in increased expression of and results in decreased degradation of GPX1 mRNA (PMID 11463357)
- [2-hydroxy-4-methylselenobutanoic acid results in increased abundance of Selenium] which results in increased expression of GPX4 protein (PMID 34116104)
- [Zinc co-treated with Selenium] inhibits the reaction [Streptozocin results in decreased expression of GPX4 protein] (PMID 32233808)
- [Zinc co-treated with Selenium] inhibits the reaction [Streptozocin results in decreased expression of GPX5 protein] (PMID 32233808)
- Selenium inhibits the reaction [cyfluthrin results in decreased activity of GSR protein] (PMID 23595963)
- Selenium inhibits the reaction [Acrylamide results in increased expression of H2AX protein] (PMID 37987225)
- [[gluconic acid results in increased abundance of Magnesium] co-treated with [Sodium Selenite results in increased abundance of Selenium]] inhibits the reaction [Dietary Fats results in increased expression of HMGCR mRNA] (PMID 30031400)
- Selenium promotes the reaction [Cholesterol results in decreased expression of HMGCR mRNA] (PMID 16581047)
- Phenobarbital promotes the reaction [Selenium deficiency results in increased expression of and results in increased activity of HMOX1 protein] (PMID 12751798)
- Phenobarbital promotes the reaction [Selenium deficiency results in increased expression of HMOX1 mRNA] (PMID 12751798)
- Selenium deficiency results in increased expression of and results in increased activity of HMOX1 protein (PMID 12751798)
- Selenium inhibits the reaction [Cisplatin results in increased expression of HMOX1 protein] (PMID 16837816)
- [Selenium deficiency co-treated with Vitamin E deficiency] results in decreased expression of HSD11B2 mRNA (PMID 11444866)
- [Sodium Selenite results in increased abundance of Selenium] inhibits the reaction [[Cadmium Chloride results in increased abundance of Cadmium] which results in decreased expression of HSD11B2 mRNA] (PMID 35384129)
- [Sodium Selenite results in increased abundance of Selenium] inhibits the reaction [[Cadmium Chloride results in increased abundance of Cadmium] which results in decreased expression of HSD11B2 protein] (PMID 35384129)
- [Sodium Selenite results in increased abundance of Selenium] which results in increased expression of HSD11B2 protein (PMID 35384129)
- [Selenium co-treated with retinol acetate co-treated with Ascorbic Acid co-treated with alpha-Tocopherol] inhibits the reaction [Cadmium results in decreased expression of HSD17B3 mRNA] (PMID 33372294)
- Selenium inhibits the reaction [Acrylamide results in decreased expression of HSD17B3 mRNA] (PMID 37987225)
- [Selenium co-treated with retinol acetate co-treated with Ascorbic Acid co-treated with alpha-Tocopherol] inhibits the reaction [Cadmium results in decreased expression of HSD3B1 mRNA] (PMID 33372294)
- Selenium affects the reaction [Mercuric Chloride results in decreased expression of IL10 protein] (PMID 26089086)
- [Vanadium co-treated with Selenium co-treated with Vitamin E co-treated with Chromium] inhibits the reaction [Streptozocin results in decreased expression of IL10 protein] (PMID 15862027)
- Selenium inhibits the reaction [Acrylamide results in increased expression of IL1B protein] (PMID 37987225)
- [Vanadium co-treated with Selenium co-treated with Vitamin E co-treated with Chromium] results in increased expression of IL4 protein (PMID 15862027)
- Selenium affects the reaction [Mercuric Chloride results in decreased expression of IL6 protein] (PMID 26089086)
- [Selenium co-treated with Zinc] inhibits the reaction [[Lead co-treated with Cadmium co-treated with Mercury co-treated with Arsenic] results in increased expression of IL6 protein] (PMID 37676925)
- Selenium inhibits the reaction [Acrylamide results in increased expression of IL6 protein] (PMID 37987225)
- Selenium inhibits the reaction [[Lead co-treated with Cadmium co-treated with Mercury co-treated with Arsenic] results in increased expression of IL6 protein] (PMID 37676925)
- [Selenium co-treated with Iodine] results in increased expression of JUN mRNA (PMID 12666833)
- [Selenium co-treated with Iodine] results in increased expression of JUN protein (PMID 12666833)
- [[gluconic acid results in increased abundance of Magnesium] co-treated with [Sodium Selenite results in increased abundance of Selenium]] inhibits the reaction [Dietary Fats results in decreased expression of LCAT mRNA] (PMID 30031400)
- Selenium inhibits the reaction [Cholesterol results in decreased activity of LDLR protein] (PMID 16937255)
- Selenium inhibits the reaction [Cholesterol results in decreased expression of LDLR mRNA] (PMID 16937255)
- Selenium inhibits the reaction [Acrylamide results in increased expression of LHB protein] (PMID 37987225)
- Selenium inhibits the reaction [Cadmium Chloride results in decreased expression of LHB protein] (PMID 20957662)
- [Zinc co-treated with Selenium] inhibits the reaction [Streptozocin results in increased expression of MAP1LC3B protein] (PMID 32233808)
- [Selenium deficiency co-treated with Vitamin E deficiency] results in increased expression of MAP4K5 mRNA (PMID 11444866)
- Selenium inhibits the reaction [Acrylamide results in increased expression of MAPK14 mRNA] (PMID 37987225)
- Selenium inhibits the reaction [arsenite results in decreased expression of MAPK3 protein] (PMID 29324385)
- Selenium inhibits the reaction [[Dietary Fats co-treated with Cholesterol] results in increased expression of MAPT protein modified form] (PMID 30695686)
- [Selenium co-treated with retinol acetate co-treated with Ascorbic Acid co-treated with alpha-Tocopherol] inhibits the reaction [Cadmium results in decreased expression of MFN1 mRNA] (PMID 33372294)
- [Selenium co-treated with retinol acetate co-treated with Ascorbic Acid co-treated with alpha-Tocopherol] inhibits the reaction [Cadmium results in decreased expression of MFN2 mRNA] (PMID 33372294)
- Selenium deficiency affects the expression of and affects the localization of MME protein (PMID 17109141)
- Selenium inhibits the reaction [Cadmium results in increased expression of MT1 mRNA] (PMID 20238111)
- [Zinc co-treated with Selenium] inhibits the reaction [Cadmium results in increased expression of MT1 mRNA] (PMID 20238111)
- [Selenium deficiency co-treated with Vitamin E deficiency] results in increased expression of MT3 mRNA (PMID 11444866)
- Selenium inhibits the reaction [arsenite results in decreased expression of and results in decreased phosphorylation of MTOR protein] (PMID 29324385)
- Selenium inhibits the reaction [Cadmium Chloride results in increased expression of MYC protein] (PMID 16600092)
- [Aluminum co-treated with Lead co-treated with Mercury co-treated with Manganese co-treated with Selenium] results in decreased expression of NFE2L2 protein (PMID 37415728)
- [Zinc co-treated with Selenium] inhibits the reaction [Streptozocin results in decreased expression of NFE2L2 protein] (PMID 32233808)
- [Selenium deficiency co-treated with Vitamin E deficiency] results in decreased expression of NPM1 mRNA (PMID 11444866)
- [Selenium deficiency co-treated with Vitamin E deficiency] results in increased expression of NQO1 mRNA (PMID 11444866)
- Selenium promotes the reaction [Plant Extracts results in increased activity of NQO1 protein] (PMID 19650632)
- [[gluconic acid results in increased abundance of Magnesium] co-treated with [Sodium Selenite results in increased abundance of Selenium]] affects the reaction [Dietary Fats results in increased expression of NR1H3 mRNA] (PMID 30031400)
- NRF1 protein promotes the reaction [Selenium results in increased expression of TFAM mRNA] (PMID 17936198)
- [Selenium deficiency co-treated with Vitamin E deficiency] results in increased expression of ORM1 mRNA (PMID 11444866)
- [Selenium deficiency co-treated with T-2 Toxin] results in decreased expression of PRKAA2 mRNA (PMID 38796086)
